Relations between molecules in a Homo sapiens pathway from PathBank.
Pathway Commons derived these pairs by rule from the database's reactions. Any PMIDs belong to those reactions, and may not test the pair.

- ALDOA catalyses a step that precedes the step catalysed by ALDOB [PMID 2469152, 2649152]; FBP1 [PMID 2649152, 8387495]; GAPDH [PMID 183598, 2649152, 2793178, 3170585, 3355497, 6696436 and 5 more]; TPI1 [PMID 999838, 2649152, 3355497, 6434534, 6696436, 7717389 and 2 more].
- ALDOB catalyses a step that precedes the step catalysed by ALDOA [PMID 2649152]; FBP1 [PMID 2469152, 8387495]; GAPDH [PMID 183598, 2469152, 2793178, 3170585, 3355497, 6696436 and 7 more]; TPI1 [PMID 999838, 2469152, 2649152, 3355497, 6434534, 6696436 and 3 more].
- BPGM catalyses a step that precedes the step catalysed by GAPDH [PMID 10714828, 15949708, 17052986]; PANK1, PGAM2; PGAM1 [PMID 254224, 15949708, 17052986, 28245076, 28245077]; PGK1 [PMID 254224, 15949708, 17052986, 18463139, 21045285, 28245076 and 1 more].
- ENO1 catalyses a step that precedes the step catalysed by PCK1; PGAM2 [PMID 1369209, 2543188].
- FBP1 catalyses a step that precedes the step catalysed by GPI [PMID 819039, 7989588, 8387495, 9382095, 9678974, 11371164 and 1 more].
- G6PC1 catalyses a step that precedes the step catalysed by GPI, HK2, PGM1, SLC37A4.
- GALM catalyses a step that precedes the step catalysed by HK2.
- GAPDH catalyses a step that precedes the step catalysed by ALDOA [PMID 2649152, 3170585]; ALDOB [PMID 2469152, 3170585, 6765112, 10714828, 12626877]; BPGM [PMID 183598, 2793178, 3170585, 4555506, 5687724, 7144574 and 6 more]; LDHA; TPI1 [PMID 999838, 3170585].
- GPI catalyses a step that precedes the step catalysed by G6PC1; PGM1 [PMID 2241164, 4829444, 7902568, 7989588, 8530082, 11371164 and 4 more]; SLC37A4 [PMID 7989588, 9428641, 9758626, 11371164, 13538944, 18337460 and 2 more].
- HK2 catalyses a step that precedes the step catalysed by G6PC1; GPI [PMID 2241164, 8530082, 19064002]; PGM1 [PMID 1871135, 2177945, 2533352, 4829444, 7150652, 7902568 and 10 more]; SLC37A4 [PMID 1871135, 7150652, 8325892, 8786021, 9428641, 9493266 and 8 more].
- LDHA catalyses a step that precedes the step catalysed by GAPDH, MDH2, MPC1; PC [PMID 6548474, 9927705, 15987839].
- MDH2 catalyses a step that precedes the step catalysed by LDHA; PCK1 [PMID 2981716, 13438893, 20167786]; SLC25A11 [PMID 9933076, 14598172, 15565635].
- MPC1 catalyses a step that precedes the step catalysed by PC [PMID 4822737, 4826475, 9585002, 9597748, 10229653, 11945601 and 14 more].
- PANK1 catalyses a step that precedes the step catalysed by BPGM, GAPDH.
- PC catalyses a step that precedes the step catalysed by MDH2 [PMID 6548474, 9933076, 15565635]; PCK1.
- PCK1 catalyses a step that precedes the step catalysed by ENO1 [PMID 1369209, 2981716, 13438893]; MDH2.
- PGAM1 catalyses a step that precedes the step catalysed by BPGM [PMID 254224, 15949708, 17052986, 28245076, 28245077]; PANK1, PGAM2; PGK1 [PMID 254224, 2543188, 15949708, 17052986, 18463139, 28245076 and 1 more].
- PGAM2 catalyses a step that precedes the step catalysed by BPGM, PANK1, PGAM1; ENO1 [PMID 1369209, 2462567, 2543188, 2846554, 3208766, 3529090 and 6 more]; PGK1 [PMID 2543188, 18463139].
- PGK1 catalyses a step that precedes the step catalysed by BPGM [PMID 254224, 8440681, 15949708, 17052986, 18463139, 21045285 and 2 more]; GAPDH [PMID 3170585, 10714828, 18463139].
- PGM1 catalyses a step that precedes the step catalysed by G6PC1 [PMID 2533352, 8211187]; GPI [PMID 2241164, 4829444, 8530082, 19064002]; SLC37A4.
- TPI1 catalyses a step that precedes the step catalysed by ALDOA [PMID 999838, 2649152]; ALDOB [PMID 999838, 2469152]; GAPDH [PMID 999838, 3170585].
- Glyceric acid 1,3-biphosphate is consumed under control of BPGM, GAPDH.
- water is consumed under control of FBP1.
- hydron is consumed under control of LDHA, MDH2.
- ATP is consumed under control of PC.
- Each of NAD(+), NADH is consumed under control of GAPDH, LDHA, MDH2.
- beta-D-glucose is consumed under control of GALM, HK2.
- Each of keto-D-fructose 6-phosphate, beta-D-glucose 6-phosphate is consumed under control of GPI.
- Each of GTP, carbon dioxide, GDP is consumed under control of PCK1.
- D-glucopyranose 1-phosphate is consumed under control of G6PC1, PGM1.
- dihydroxyacetone phosphate is consumed under control of ALDOA, ALDOB, TPI1.
- keto-D-fructose 1,6-bisphosphate is consumed under control of ALDOA, FBP1; ALDOB [PMID 6765112, 12626877].
- 3-phosphoglyceric acid is consumed under control of BPGM, PANK1, PGAM1, PGAM2, PGK1.
- glyceraldehyde 3-phosphate is consumed under control of ALDOA, ALDOB, GAPDH, TPI1.
- hydrogencarbonate is consumed under control of PC [PMID 4826475, 6548474, 9585002, 9597748, 10229653, 12437512 and 4 more].
- 2,3-bisphospho-D-glyceric acid is consumed under control of BPGM, PGAM1.
- 2-phospho-D-glyceric acid is consumed under control of ENO1, PGAM2.
- alpha-D-glucose is consumed under control of GALM [PMID 12753898]; HK2 [PMID 1871135, 7150652, 8325892, 8786021, 9493266, 11780755 and 3 more].
- phosphoric acid is consumed under control of GAPDH.
- oxaloacetic acid is consumed under control of MDH2, PCK1.
- pyruvic acid is consumed under control of LDHA, PC.
- D-glucopyranose is consumed under control of G6PC1 [PMID 8384451, 11946414].
- D-glucopyranose 6-phosphate is consumed under control of G6PC1 [PMID 8211187]; GPI; PGM1 [PMID 2533352].
- (S)-lactic acid is consumed under control of LDHA.
- phosphoenolpyruvic acid is consumed under control of ENO1, PCK1.
- malic acid is consumed under control of MDH2.
- Glyceric acid 1,3-biphosphate is used to produce 2,3-bisphospho-D-glyceric acid, NAD(+), glyceraldehyde 3-phosphate, phosphoric acid.
- water is used to produce keto-D-fructose 6-phosphate, phosphate(3-).
- hydron is used to produce (S)-lactic acid, NAD(+), malic acid.
- Each of ATP, hydrogencarbonate is used to produce ADP, oxaloacetic acid, phosphate(3-).
- NAD(+) is used to produce Glyceric acid 1,3-biphosphate, NADH, hydron, oxaloacetic acid, pyruvic acid.
- beta-D-glucose is used to produce alpha-D-glucose, beta-D-glucose 6-phosphate.
- keto-D-fructose 6-phosphate is used to produce D-glucopyranose 6-phosphate, beta-D-glucose 6-phosphate.
- GTP is used to produce carbon dioxide, phosphoenolpyruvic acid; GDP [PMID 8774883, 11604548, 15780592, 17097148, 17604717, 18466115 and 2 more].
- D-glucopyranose 1-phosphate is used to produce D-glucopyranose, D-glucopyranose 6-phosphate.
- dihydroxyacetone phosphate is used to produce glyceraldehyde 3-phosphate, keto-D-fructose 1,6-bisphosphate.
- carbon dioxide is used to produce GTP, oxaloacetic acid.
- keto-D-fructose 1,6-bisphosphate is used to produce dihydroxyacetone phosphate, glyceraldehyde 3-phosphate, keto-D-fructose 6-phosphate, phosphate(3-).
- NADH is used to produce (S)-lactic acid, NAD(+), glyceraldehyde 3-phosphate, malic acid, phosphoric acid.
- 3-phosphoglyceric acid is used to produce 2,3-bisphospho-D-glyceric acid, 2-phospho-D-glyceric acid, Glyceric acid 1,3-biphosphate.
- glyceraldehyde 3-phosphate is used to produce Glyceric acid 1,3-biphosphate, NADH, dihydroxyacetone phosphate, keto-D-fructose 1,6-bisphosphate.
- GDP is used to produce GTP [PMID 9853756, 11752597, 17084085]; oxaloacetic acid.
- beta-D-glucose 6-phosphate is used to produce keto-D-fructose 6-phosphate.
- 2,3-bisphospho-D-glyceric acid is used to produce 3-phosphoglyceric acid, Glyceric acid 1,3-biphosphate.
- 2-phospho-D-glyceric acid is used to produce 3-phosphoglyceric acid, phosphoenolpyruvic acid.
- alpha-D-glucose is used to produce D-glucopyranose 6-phosphate, beta-D-glucose.
- phosphoric acid is used to produce Glyceric acid 1,3-biphosphate, NADH.
- oxaloacetic acid is used to produce GDP, NAD(+), carbon dioxide, malic acid, phosphoenolpyruvic acid.
- pyruvic acid is used to produce (S)-lactic acid, ADP, NAD(+), oxaloacetic acid, phosphate(3-).
- D-glucopyranose is used to produce D-glucopyranose 6-phosphate.
- D-glucopyranose 6-phosphate is used to produce D-glucopyranose, D-glucopyranose 1-phosphate, keto-D-fructose 6-phosphate.
- (S)-lactic acid is used to produce NADH, hydron, pyruvic acid.
- phosphoenolpyruvic acid is used to produce 2-phospho-D-glyceric acid, GTP, oxaloacetic acid.
- malic acid is used to produce NADH, hydron, oxaloacetic acid.
- ALDOA controls production of dihydroxyacetone phosphate, glyceraldehyde 3-phosphate, keto-D-fructose 1,6-bisphosphate.
- ALDOB controls production of dihydroxyacetone phosphate, glyceraldehyde 3-phosphate; keto-D-fructose 1,6-bisphosphate [PMID 6765112, 12626877].
- BPGM controls production of 2,3-bisphospho-D-glyceric acid, 3-phosphoglyceric acid, Glyceric acid 1,3-biphosphate.
- ENO1 controls production of 2-phospho-D-glyceric acid, phosphoenolpyruvic acid.
- FBP1 controls production of keto-D-fructose 6-phosphate, phosphate(3-).
- G6PC1 controls production of D-glucopyranose [PMID 8211187, 8407995, 9497333, 10078553, 11297555, 12370122 and 3 more]; D-glucopyranose 6-phosphate.
- GALM controls production of beta-D-glucose [PMID 12753898]; alpha-D-glucose.
- GAPDH controls production of Glyceric acid 1,3-biphosphate, NAD(+), NADH, glyceraldehyde 3-phosphate, phosphoric acid.
- GPI controls production of D-glucopyranose 6-phosphate, beta-D-glucose 6-phosphate, keto-D-fructose 6-phosphate.
- HK2 controls production of beta-D-glucose 6-phosphate; D-glucopyranose 6-phosphate [PMID 2177945, 21177945].
- LDHA controls production of (S)-lactic acid, NAD(+), NADH, hydron, pyruvic acid.
- MDH2 controls production of NAD(+), NADH, hydron, malic acid, oxaloacetic acid.
- Each of PANK1, PGK1 controls production of Glyceric acid 1,3-biphosphate.
- PC controls production of ADP, oxaloacetic acid, phosphate(3-).
- PCK1 controls production of GDP, GTP, carbon dioxide, oxaloacetic acid, phosphoenolpyruvic acid.
- PGAM1 controls production of 2,3-bisphospho-D-glyceric acid, 3-phosphoglyceric acid.
- PGAM2 controls production of 2-phospho-D-glyceric acid, 3-phosphoglyceric acid.
- PGM1 controls production of D-glucopyranose 1-phosphate; D-glucopyranose 6-phosphate [PMID 2533352].
- TPI1 controls production of dihydroxyacetone phosphate, glyceraldehyde 3-phosphate.
- Glyceric acid 1,3-biphosphate reacts with NADH.
- water reacts with keto-D-fructose 1,6-bisphosphate.
- hydron reacts with NADH, oxaloacetic acid, pyruvic acid.
- ATP reacts with hydrogencarbonate, pyruvic acid.
- NAD(+) reacts with (S)-lactic acid, glyceraldehyde 3-phosphate, malic acid, phosphoric acid.
- GTP reacts with oxaloacetic acid.
- dihydroxyacetone phosphate reacts with glyceraldehyde 3-phosphate.
- carbon dioxide reacts with GDP, phosphoenolpyruvic acid.
- NADH reacts with oxaloacetic acid, pyruvic acid.
- 3-phosphoglyceric acid reacts with phosphate(3-).
- glyceraldehyde 3-phosphate reacts with phosphoric acid.
- hydrogencarbonate reacts with pyruvic acid.
- GDP reacts with phosphoenolpyruvic acid.
- phosphate(3-) reacts with D-glucopyranose.
- MPC1 controls transport of the chemical pyruvic acid.
- SLC25A11 controls transport of the chemical 2-oxoglutaric acid, malic acid.
- SLC37A4 controls transport of the chemical D-glucopyranose 6-phosphate.

Genes (23): ALDOA, ALDOB, BPGM, ENO1, FBP1, G6PC1, GALM, GAPDH, GPI, HK2, LDHA, MDH2, MPC1, PANK1, PC, PCK1, PGAM1, PGAM2, PGK1, PGM1, SLC25A11, SLC37A4, TPI1
Small molecules (32): (S)-lactic acid; 2,3-bisphospho-D-glyceric acid; 2-oxoglutaric acid; 2-phospho-D-glyceric acid; 3-phosphoglyceric acid; ADP; ATP; D-glucopyranose; D-glucopyranose 1-phosphate; D-glucopyranose 6-phosphate; GDP; GTP; Glyceric acid 1,3-biphosphate; NAD(+); NADH; alpha-D-glucose; beta-D-glucose; beta-D-glucose 6-phosphate; carbon dioxide; dihydroxyacetone phosphate; glyceraldehyde 3-phosphate; hydrogencarbonate; hydron; keto-D-fructose 1,6-bisphosphate; keto-D-fructose 6-phosphate; malic acid; oxaloacetic acid; phosphate(3-); phosphoenolpyruvic acid; phosphoric acid; pyruvic acid; water

Pathway: Glycogenosis, Type IA. Von Gierke Disease